pyrimidine ribonucleosides degradation

Organism: Homo sapiens
Source: HumanCyc 17.1

Identifier: PWY0-1295
Pathway class: Pyrimidine Ribonucleoside Degradation

Reactions in order:
1. H2O + cytidine => ammonia + uridine (EC 3.5.4.5; CYTIDEAM2-RXN)
   enzyme: Activation-induced cytidine deaminase, encoded by AICDA
   enzyme: cytidine deaminase, encoded by CDA; evidence: experimental, PMID 7923172. Note: This enzyme catalyzes the deamination of cytidine and 2'-deoxycytidine to the respective uridine and 2'-deoxyuridine nucleosides. The enzyme was purified 47,000-fold to homogeneity from human placenta and found to be a homotetramer [PMID 7923172]. Using a partial amino acid sequence to design PCR primers, a cDNA has been amplified from a human liver cDNA library.The gene has been expressed in Escherichia coli, and the recombinant protein had a high cytidine deaminase activity [PMID 7923172]. In an independent study a different cDNA has been isolated and used for expression in E. coli with similar results [PMID 8422236]. That study also showed that the mRNA is highly expressed in granulocytes, while expression is very low in fibroblasts, chondrocytes, monocytes, and T- as well as B-cell lines. A later study showed that the enzyme is a potent growth inhibitor of granulocyte-macrophage colony-forming cells, most probably by depleting the cytidine and deoxycytidine pool required for DNA synthesis [PMID 9596658]. The gene has been assigned to chromosome 1 band p35-p36.2 [PMID 8001985]. It consists of four exons and one major and multiple minor transcription initiation sites [PMID 9878810]. The crystal structure of the human enzyme has been reported as a complex with a tight-binding inhibitor, diazepinone riboside [PMID 15689149].
2. phosphate + uridine <=> α-D-ribose-1-phosphate + uracil (EC 2.4.2.2, 2.4.2.3; URPHOS-RXN)
   enzyme: uridine phosphorylase, encoded by UPP1; evidence: experimental, PMID 9850074. Note: The enzyme catalyzes the reversible phosphorylytic cleavage of uridine or 2'-deoxyuridine to uracil and α-D-ribose-1-phosphate or 2-deoxy-α-D-ribose 1-phosphate, respectively. The cleavage products are used for the salvage of pyrimidine bases. The human HS00053 gene encoding the enzyme has been assigned to chromosome 7 [PMID 752472]. A cDNA clone was isolated from a human colorectal tumor cell line (HCT116) DNA library [PMID 7488099]. The gene was expressed in COS-7 cells and demonstrated specific enzyme activity with uridine. Antibodies raised against the murine enzyme were used to screen a human liver expression library and isolate another clone that contained the entire open reading frame of the human gene [PMID 9850074]. The cDNA was expressed in Escherichia coli as a maltose binding protein fusion, and the recombinant protein was purified after cleaving the maltose binding protein portion. Characterization of the purified protein showed that it prefers uridine, but accepts 2'-deoxyuridine and thymidine as alternative substrates [PMID 9850074].
   enzyme: uridine phosphorylase, encoded by UPP2

Genes (4): AICDA, CDA, UPP1, UPP2
